Pathway figure: Amyloid B, Lipid Metabolism, Basal Cholinergic System, and Therapeutics in Alzheimer’s Disease
Paper: Amyloid β, Lipid Metabolism, Basal Cholinergic System, and Therapeutics in Alzheimer’s Disease. Victoria Campos-Peña, et al. Int J Mol Sci. 2022 Oct;23(20):12092. PMC9603563, F2
Candidate Mus musculus genes, from OCR of the figure and alias matching: Abca1, Apoe, Ldlr

Caption: ApoE lipidation process. Astrocytic ApoE is the main source of ApoE in the brain. To accomplish its functions, after being synthesized, ApoE must be lipidated with cholesterol, triglycerides, and phospholipids. The ApoE lipidation process begins when ABCA1 translocates lipids to the plasma membrane, binds to the free form of apolipoproteins, and promotes their acceptance of the lipids translocated. The internalization of ApoE-lipid complexes by neurons is mediated by receptors like HSPG, LDLR, and LDLRP. The degree of lipidation, size, and content of ApoE-lipid complexes are isoform dependent; ApoE4 is poorly lipidated when compared to the other isoforms. When ApoE is not lipidated, it can form toxic aggregates in the neurons that can evade the secretory pathway, stimulate tau phosphorylation, and cause mitochondrial dysfunction. Lipidated ApoE has higher Aβ binding affinity than delipidated molecules, which enhances the clearance of Aβ through the blood stream and prevents its accumulation.
